O-methyl-4-O-[alpha-L-rhamnopyranosyl-(1->3)-2-O-methyl-alpha-L-rhamnopyranosyl]-hydroxybenzoate (cpd35822) in ModelSEED biochemistry

formula C21H30O11, charge 0, mass 458.461; SMILES COC(=O)c1ccc(O[C@@H]2O[C@@H](C)[C@H](O)[C@@H](O[C@@H]3O[C@@H](C)[C@H](O)[C@@H](O)[C@H]3O)[C@H]2OC)cc1; InChIKey DYALYMWPCAXCLP-IFVQHVQZSA-N

MetaCyc CPD-18688

Formed in:
- dTDP-rhamnose + O-methyl-4-O-(2-O-methyl-alpha-L-rhamnopyranosyl)-hydroxybenzoate <=> H+ + dTDP + O-methyl-4-O-[alpha-L-rhamnopyranosyl-(1->3)-2-O-methyl-alpha-L-rhamnopyranosyl]-hydroxybenzoate (rxn44860, EC 2.4.1.M4)
Consumed in:
- GDP-beta-L-fucose + O-methyl-4-O-[alpha-L-rhamnopyranosyl-(1->3)-2-O-methyl-alpha-L-rhamnopyranosyl]-hydroxybenzoate <=> GDP + H+ + O-methyl-4-O-[alpha-L-fucopyranosyl-(1->3)-alpha-L-rhamnopyranosyl-(1->3)-2-O-methyl-alpha-L-rhamnopyranosyl]-hydroxybenzoate (rxn44258)